Reaction: UDP + GLUCOSAMINYL-14-ETCETERA-MANNOSYL-R = UDP-N-acetyl-alpha-D-glucosamine + GLUCOSAMINYL-ETCETERA-MANNOSYL-R
Not balanced or not checked.
Compounds:
- UDP (MNXM1102128; chebi:58223), C9H11N2O12P2, charge -3, SMILES O=C1C=CN([C@@H]2O[C@H](COP(=O)([O-])OP(=O)([O-])[O-])[C@@H](O)[C@H]2O)C(=O)N1
- GLUCOSAMINYL-14-ETCETERA-MANNOSYL-R (MNXM18131; seedM:cpd27105), C42H70N3O31*2, charge 0, SMILES [*][*]O[C@@H]1O[C@H](CO[C@H]2O[C@H](CO)[C@@H](O)[C@H](O)[C@@H]2O[C@@H]2O[C@H](CO)[C@@H](O)[C@H](O)[C@H]2NC(C)=O)[C@@H](O)[C@H](O[C@H]2O[C@H](CO)[C@@H](O[C@@H]3O[C@H](CO)[C@@H](O)[C@H](O)[C@H]3NC(C)=O)[C@H](O)[C@@H]2O[C@@H]2O[C@H](CO)[C@@H](O)[C@H](O)[C@H]2NC(C)=O)[C@@H]1O
- UDP-N-acetyl-alpha-D-glucosamine (MNXM1104529; chebi:57705), C17H25N3O17P2, charge -2, SMILES CC(=O)N[C@H]1[C@@H](OP(=O)([O-])OP(=O)([O-])OC[C@H]2O[C@@H](N3C=CC(=O)NC3=O)[C@H](O)[C@@H]2O)O[C@H](CO)[C@@H](O)[C@@H]1O
- GLUCOSAMINYL-ETCETERA-MANNOSYL-R (MNXM525939; seedM:cpd27107), C34H57N2O26*, charge 0, SMILES [*]O[C@@H]1O[C@H](CO[C@H]2O[C@H](CO)[C@@H](O)[C@H](O)[C@@H]2O[C@@H]2O[C@H](CO)[C@@H](O)[C@H](O)[C@H]2NC(C)=O)[C@@H](O)[C@H](O[C@H]2O[C@H](CO)[C@@H](O)[C@H](O)[C@@H]2O[C@@H]2O[C@H](CO)[C@@H](O)[C@H](O)[C@H]2NC(C)=O)[C@@H]1O

The same reaction in each source database:
- ModelSEED: UDP-N-acetylglucosamine + GLUCOSAMINYL-ETCETERA-MANNOSYL-R = UDP + GLUCOSAMINYL-14-ETCETERA-MANNOSYL-R

Names: IV; N-glycosyl-oligosaccharide-glycoprotein N-acetylglucosaminyltransferase; RXN-7873.c; alpha-1,3-mannosyl-glycoprotein beta-1,4-N-acetylglucosaminyltransferase; alpha-1,3-mannosyl-glycoprotein 4-beta-N-acetylglucosaminyltransferase
EC numbers: 2.4.1.145 (alpha-1,3-mannosyl-glycoprotein 4-beta-N-acetylglucosaminyltransferase)
Source identifiers: ModelSEED rxn24492
MetaNetX MNXR177025
